Ankrah2021 - Genome scale metabolic model of Drosophila gut microbe Acetobacter tropicalis (BioModels MODEL2002040004): Purine metabolism (Adenosine ribonucleotide biosynthesis)
Organism: Acetobacter tropicalis
4 reactions and 3 genes.

- L-Aspartate + GTP + IMP → N6-(1,2-Dicarboxyethyl)-AMP + GDP + 2 H+ + Phosphate in the cytoplasm. Adenylosuccinate synthase (EC 6.3.4.4), encoded by AtDm6_0032.
- N6-(1,2-Dicarboxyethyl)-AMP ⇌ AMP + Fumarate in the cytoplasm. Adenylsuccinate lyase (EC 4.3.2.2), encoded by AtDm6_3016.
- AMP + ATP ⇌ 2 ADP in the cytoplasm. Adenylate kinase (EC 2.7.4.3), encoded by AtDm6_0423.
- AMP + Inorganic triphosphate ⇌ ADP + Diphosphate in the cytoplasm. Adenylate kinase (Inorganic triphosphate) (EC 2.7.4.3), encoded by AtDm6_0423.